Organism: Homo sapiens

Regulation collected from pathway and interaction resources:
- STUB1 (E3 ubiquitin-protein ligase CHIP) inhibits [this gene product] [SIGNOR; PMID 32162334]
- Signalling regulators without a cited paper, each activates [this gene product]: TNF, TNFRSF1A, TRADD, TRAF2 [Wang]

Intercellular roles and location: intracellular, receptor

Target: NRK
Identifier: Q7Z2Y5
Protein name: Nik-related protein kinase